Curated chemical-gene interactions, Comparative Toxicogenomics Database
Organism: Rattus norvegicus

Interactions in context:
- the compound inhibits the reaction [Calcium results in increased cleavage of SPTAN1 protein] (PMID 17069801)

Compound: N-(4-fluorophenylsulfonyl)-L-valyl-L-leucinal (MeSH C109145)
